Reaction: H2O + Propyl propanoate <-> Propanoate + 1-Propanol (SABIO-RK)

Pseudomonas fluorescens: arylesterase (EC 3.1.1.2), estF (P22862). Source: Molecular basis of perhydrolase activity in serine hydrolases (PMID 15803517).
  - Propyl propanoate + H2O => 1-Propanol + Propanoate
  - H2O + Propyl propanoate => Propanoate + 1-Propanol